pathway: Glycerolipid metabolism

ModelSEED model template for archaea, version 6. Each reaction is followed by the functional roles that bring it into a model.

NAD + Glycerol <=> NADH + H+ + D-Glyceraldehyde (rxn00763; conditional)
  requires: Alcohol dehydrogenase (EC 1.1.1.1)
ATP + Glycerol => ADP + H+ + Glycerol-3-phosphate (rxn00615; conditional)
  requires: Glycerol kinase (EC 2.7.1.30)
H2O + Glycerol-3-phosphate => Phosphate + Glycerol (rxn00610; conditional)
NAD + Glycerol <=> NADH + H+ + Glycerone (rxn00762; conditional)
  requires: Glycerol dehydrogenase (EC 1.1.1.6)
NADP + Glycerol <=> NADPH + H+ + Glycerone (rxn00764; conditional)
NADP + Glycerol <=> NADPH + H+ + D-Glyceraldehyde (rxn00765; conditional)
Glycerol => H2O + 3-Hydroxypropanal (rxn00768; conditional)
  requires: Glycerol dehydratase large subunit (EC 4.2.1.30) AND Glycerol dehydratase medium subunit (EC 4.2.1.30) AND Glycerol dehydratase small subunit (EC 4.2.1.30)
NAD + 1,3-Propanediol <=> NADH + H+ + 3-Hydroxypropanal (rxn02235; conditional)
  requires: 1,3-propanediol dehydrogenase (EC 1.1.1.202)
H2O + NAD + D-Glyceraldehyde => NADH + 2 H+ + Glycerate (rxn01286; conditional)
  requires: Aldehyde dehydrogenase (EC 1.2.1.3) OR (Aldehyde dehydrogenase AND NAD-dependent aldehyde dehydrogenases AND NAD-dependent aldehyde dehydrogenase AND aldehyde dehydrogenase family protein)
ATP + H+ + Glyceride => ADP + 1-Acyl-sn-glycerol 3-phosphate (rxn01992; conditional)
UDP-glucose + Glcbeta1->3acyl2Gro <=> UDP + Diglucosyl-diacylglycerol (rxn06671; conditional)
CMP-N-acetylneuraminate + MGDG <=> CMP + H+ + 1,2-Diacyl-3-[3-(alpha-D-N-acetylneuraminyl)-beta-D-galactosyl]-sn- glycerol (rxn06388; conditional)
UDP-galactose + MGDG <=> UDP + DGDG (rxn06700; conditional)
H2O + DGDG <=> Galactose + MGDG (rxn11609; conditional)
2 MGDG <=> Galbeta1->3acyl1Gro + acyl1->6Galbeta1->3acyl2Gro (rxn06704; conditional)